Pathway figure: Transcriptional reconfiguration of lysine biosynthetic pathway in C. albicans
Paper: Reconfiguration of Transcriptional Control of Lysine Biosynthesis in Candida albicans Involves a Central Role for the Gcn4 Transcriptional Activator. Yumnam Priyadarshini, et al. mSphere. 2016 Jan-Feb;1(1):e00016-15. PMC4863609, FIG 7
Candidate Homo sapiens genes, from OCR of the figure and alias matching: AASDHPPT, ACO2, AASDH

Caption: Transcriptional reconfiguration of lysine biosynthetic pathway in C. albicans. Schematic diagram illustrating the occurrence of binding site(s) for S. cerevisiae Lys14 (blue) or Gcn4 (red) in the promoters (up to −500 bp upstream from the ATG codon) of S. cerevisiae and C. albicans LYS genes, as determined using the YeTFaSCo database. The dashed arrows indicate the absence of chromatin occupancy data for Lys14 at the S. cerevisiae LYS gene promoters. Gcn4 occupancy was found at the> S. cerevisiae LYS20, LYS2, and LYS1 promoters in a genome-wide ChIP-chip study () and at the promoters of C. albicans LYS2 and LYS9 in this study, as shown by the data in C. albicans Lys14-like proteins could rescue the lysine auxotrophy in S. cerevisiae; besides this, no recruitment was detectable at the LYS gene promoters in C. albicans.
